coumarin
Mus musculus, Comparative Toxicogenomics Database, MeSH C030123

Coumarin results in increased expression of protein:
- Gsta1, Gsta2, Gsta3, Gsta4, Gstm5, Gstp1, Gstp2, Nqo1 (PMID 11309284)

Coumarin results in increased expression of mRNA:
- Acsm1, Ces1g, Ephx1, Nqo1 (PMID 17311802)

Coumarin results in increased activity of protein:
- Nfe2l2, Stat5b (PMID 30114225)

Coumarin results in decreased expression of mRNA:
- Mgp (PMID 19350115)

Coumarin affects the activity of protein:
- Nfe2l2 (PMID 11309284)

Interactions in context:
- coumarin inhibits the reaction [Dichlorvos results in increased phosphorylation of ACHE protein] (PMID 10421444)
- coumarin inhibits the reaction [haloxon results in increased phosphorylation of ACHE protein] (PMID 10421444)
- coumarin inhibits the reaction [Paraoxon results in increased phosphorylation of ACHE protein] (PMID 10421444)
- CYP2A5 protein affects the metabolism of coumarin (PMID 10646973)
